ARHGAP19: pathway-derived functional interactions
Reactome functional interaction network. Organism: Homo sapiens.

ARHGAP19 acts on [catalysis] RHOA.